Category: Chromosomal mosaicism due to mitotic instability
Organism: Homo sapiens
Source: DisGeNet, disease

Members (3):
- BUB1B, CEP57, TRIP13